MNXR129390: penicillin amidase

Reaction: D-alpha-phenylglycine (MNXM1371218) + 6-aminopenicillanate (MNXM2495) = ampicillin (MNXM152246) + H2O (WATER)
Mass and charge balanced.
Compounds:
- D-alpha-phenylglycine (MNXM1371218; chebi:77399), C8H9NO2, charge 0, SMILES [NH3+][C@@H](C(=O)[O-])C1=CC=CC=C1
- 6-aminopenicillanate (MNXM2495; chebi:57869), C8H12N2O3S, charge 0, SMILES CC1(C)S[C@@H]2[C@H]([NH3+])C(=O)N2[C@H]1C(=O)[O-]
- ampicillin (MNXM152246; chebi:28971), C16H19N3O4S, charge 0, SMILES CC1(C)S[C@@H]2[C@H](NC(=O)[C@H](N)C3=CC=CC=C3)C(=O)N2[C@H]1C(=O)O
- H2O (WATER; mnx:WATER), H2O, charge 0, SMILES [H]O[H]
EC numbers: 3.5.1.11 (penicillin amidase)

The same reaction in each source database:
- SABIO-RK 10046: H2O + Ampicillin = 6-Aminopenicillanate + 2-Amino-2-phenylacetate
- SABIO-RK 8121: H2O + Ampicillin = 6-Aminopenicillanate + D-Phenylglycine
